1-O-{2-oxoindol-3-ylacetyl)-beta-D-glucopyranoside (cpd25743) in ModelSEED biochemistry

formula C16H19NO8, charge 0, mass 353.0; SMILES O=C(CC1C(=O)Nc2ccccc21)O[C@@H]1O[C@H](CO)[C@@H](O)[C@H](O)[C@H]1O; InChIKey MLVJTFNIARPUAO-LCNORDJOSA-N

Synonyms: 1-(2-oxindole-3-acetyl)-beta-D-glucose; 2-oxindole-3-acetyl-beta-D-glucose; 2-oxoindole-3-acetyl-beta-D-glucose; OxIAA-Glc

MetaCyc CPD-9592

Formed in:
- H+ + 2-indolinone-3-acetate + Glucosylated-Glucose-Acceptors <=> 1-O-{2-oxoindol-3-ylacetyl)-beta-D-glucopyranoside + Non-Glucosylated-Glucose-Acceptors (rxn25364, EC 2.4.1.-)
- 2-indolinone-3-acetate + Glucosylated-Glucose-Acceptors <=> 1-O-{2-oxoindol-3-ylacetyl)-beta-D-glucopyranoside (rxn44400)